# small nucleolar RNA SNORD47
KEGG ortholog K14920
Symbol: SNORD47, U47

## Functional classification
- KEGG Orthology (KO) > Brite Hierarchies > Protein families: genetic information processing > Ribosome biogenesis
- KEGG Orthology (KO) > Brite Hierarchies > RNA family > Non-coding RNAs
- Ribosome biogenesis > Related small nucleolar RNAs > Box C/D snoRNAs > SnoRNAs act as guides for 2'-O-ribose methylation
- Non-coding RNAs > Small nucleolar RNA

## Genes in model organisms
- Homo sapiens (human): SNORD47
- Mus musculus (house mouse): Snord47
- Rattus norvegicus (rat): 120096383

## References
- Kiss-Laszlo Z et al. Site-specific ribose methylation of preribosomal RNA: a novel function for small nucleolar RNAs. Cell 85:1077-88 (1996) PMID:8674114
